Possible Homo sapiens genes, matched automatically to the figure's text: NLK, HP, SI, APC, CUL1, RHOH, CA1

Caption: WNT signaling pathway. WNT signaling pathway: 32 targets of 5 miRNAs are involved in the pathway (red boxes). 14 mRNAs are targeted by the remaining miRNAs are colored in yellow; and 23 mRNAs involved in the pathway were excluded from the BayMiR target list since their expression variabilities across arrays were very low (white boxes). The miRNA family IDs: miR-518a-5p/520d-5p/524-5p,miR-556-3p,miR-4514/4692,miR-548aeajamx,miR-135ab/135a-5p;.
Paper: BayMiR: inferring evidence for endogenous miRNA-induced gene repression from mRNA expression profiles. Hossein Radfar, et al. BMC Genomics. 2013;14:592-592. PMC3933272, F4
Pathway figure: WNT signaling pathway
